Organism: Pyrobaculum arsenaticum (strain DSM 13514 / JCM 11321 / PZ6)

Sub-pathway: agmatine from L-arginine
Step 1 of 1: Arginine decarboxylase proenzyme, gene Pars_0747, UniProt A4WIW6, EC 4.1.1.19
  L-arginine + H(+) = agmatine + CO2 [RHEA:17641]
  Cofactors: pyruvate
  Function: Specifically catalyzes the decarboxylation of L-arginine to agmatine. Has no S-adenosylmethionine decarboxylase (AdoMetDC) activity.
  Evidence for the pathway: by sequence model

Pathway: agmatine biosynthesis (amine and polyamine biosynthesis) in Pyrobaculum arsenaticum (strain DSM 13514 / JCM 11321 / PZ6).
